Organism: Homo sapiens

Regulation collected from pathway and interaction resources:
AR (Androgen receptor) regulates transcription of [this gene product] [HTRIdb; PMID 20610535]
Binding partners, no direction known: APPBP2 [HPRD, SPIKE; PMID 16189514]; BROX [DIP, HINT, IntAct; PMID 22484091]; CHMP4B [HINT, HPRD, Lit-BM-17; PMID 16730941, 26496610]; [this gene product] [HINT, HPRD; PMID 16730941, 22484091]; STAMBP [HINT, SPIKE; PMID 17711858]; VPS4A [KEGG, Wang]; VPS4B [HuRI, IntAct, KEGG, Wang; PMID 25416956, 32296183]; VTA1 [HINT, IntAct, Lit-BM-17; PMID 16730941, 23105106, 25637630, 33961781, 17261583, 21543490]

Intercellular roles and location: intracellular

Target: CHMP5
Identifier: Q9NZZ3
Protein name: Charged multivesicular body protein 5